geranylgeranyl diphosphate-lyase [(-)-cyatha-3,12-diene-forming]
KEGG reaction R13099

[Equation]
Geranylgeranyl diphosphate <=> (-)-Cyatha-3,12-diene + Diphosphate

[Compounds]
  Diphosphate (C00013, H4P2O7)
  Geranylgeranyl diphosphate (C00353, C20H36O7P2)
  (-)-Cyatha-3,12-diene (C22612, C20H32)

[Enzymes]
  (-)-cyatha-3,12-diene synthase (EC 4.2.3.206)

[Cross-references]
  RHEA: 75150
